Automatic matches of the figure's words to Homo sapiens gene names (unchecked): TPK1, FBP1, CRTC1, MAML3, MAML2, SIPA1, SFTPA1, P4HB, SFTPA2, FTSJ1, FTSJ3, GIT2, EIF2AK2, MAPK1, MAPK3, MAPK11, MAPK12, MAPK13, MAPK14, MAPK8, MAPK9, MAPK10

Caption: Signaling pathways regulating mating of S. pombe. Similar to S. cerevisiae diploid pseudohyphal growth, mating in S. pombe is regulated by two parallel signaling pathways. One responds to pheromones and involves a conserved MAP kinase (MAPK) signaling pathway. The second is a nutrient-sensing pathway that, in the presence of abundant nutrients, stimulates cAMP production to repress ste11 expression and inhibit mating. CAP, cyclase-associated protein.
Paper: Signal Transduction Cascades Regulating Fungal  Development and Virulence. Klaus B. Lengeler, et al. Microbiol Mol Biol Rev. 2000 Dec;64(4):746-785. PMC99013, F5
Pathway figure: Signaling pathways regulating mating of S
